One subsystem of iEC1356_Bl21DE3, a genome-scale metabolic model of Escherichia coli BL21(DE3): 1 reaction and 1 gene.
The model file names no subsystems; reactions are grouped by the subsystem or pathway that their identifiers have in BiGG, VMH, KEGG or MetaCyc, so a group may be only a fragment of its pathway.

1. Selenophosphate synthase, EC 2.7.9.3
   ATP + H2O + Selenide => AMP + Phosphate + Selenophosphate  (cytosol)
   Genes: ECD_RS09090

Subsystem: Selenoamino acid metabolism